Transcription factor: SHOX (SHOX homeobox)
Species: Homo sapiens
Database: TRRUST v2
Content: regulatory links found by sentence-based text mining and checked by hand

Activated targets (2):
- NPPB (natriuretic peptide B): PMID 17881654, 24421874
- FGFR3 (fibroblast growth factor receptor 3): PMID 21273290

Targets, direction not stated (1):
- ACAN (aggrecan): PMID 24421874
